# ribosome-associated protein
KEGG ortholog K09889
Symbol: yjgA

Functional classification
- KEGG Orthology (KO) > Brite Hierarchies > Protein families: genetic information processing > Ribosome biogenesis
- Ribosome biogenesis > Prokaryotic type > Other maturation factors

Genes in model organisms
- Escherichia coli K-12 MG1655: yjgA
- Pseudomonas aeruginosa PAO1: PA4473

Cross-references
- COG: COG3028

References
- Jiang M et al. The Escherichia coli GTPase CgtAE is involved in late steps of large ribosome assembly. J Bacteriol 188:6757-70 (2006) PMID:16980477
